Riboflavin biosynthesis in Buchnera aphidicola subsp. Acyrthosiphon pisum (strain APS) (Acyrthosiphon pisum symbiotic bacterium)

Class: Cofactor biosynthesis

Sub-pathway: 2-hydroxy-3-oxobutyl phosphate from D-ribulose 5-phosphate
Step 1 of 1: 3,4-dihydroxy-2-butanone 4-phosphate synthase, gene ribB (BU059), UniProt P57167, EC 4.1.99.12
  D-ribulose 5-phosphate = (2S)-2-hydroxy-3-oxobutyl phosphate + formate + H(+) [RHEA:18457]
  Cofactors: Mg(2+), Mn(2+)
  Evidence for the pathway: by sequence model

Sub-pathway: 5-amino-6-(D-ribitylamino)uracil from GTP
Step 1 of 4: GTP cyclohydrolase-2, gene ribA (BU271), UniProt P57359, EC 3.5.4.25
  GTP + 4 H2O = 2,5-diamino-6-hydroxy-4-(5-phosphoribosylamino)-pyrimidine + formate + 2 phosphate + 3 H(+) [RHEA:23704]
  Cofactors: Zn(2+)
  Function: Catalyzes the conversion of GTP to 2,5-diamino-6-ribosylamino-4(3H)-pyrimidinone 5'-phosphate (DARP), formate and pyrophosphate.
  Evidence for the pathway: by sequence model
Step 2 of 4: Diaminohydroxyphosphoribosylamino-pyrimidine deaminase, gene ribD1 (BU461), UniProt P57533, EC 3.5.4.26
  2,5-diamino-6-hydroxy-4-(5-phosphoribosylamino)-pyrimidine + H2O + H(+) = 5-amino-6-(5-phospho-D-ribosylamino)uracil + NH4(+) [RHEA:21868]
  Cofactors: Zn(2+)
Step 3 of 4: 5-amino-6-(5-phosphoribosylamino)uracil reductase, gene ribD2 (BU462), UniProt P57534, EC 1.1.1.193
  5-amino-6-(5-phospho-D-ribitylamino)uracil + NADP(+) = 5-amino-6-(5-phospho-D-ribosylamino)uracil + NADPH + H(+) [RHEA:17845]

Sub-pathway: riboflavin from 2-hydroxy-3-oxobutyl phosphate and 5-amino-6-(D-ribitylamino)uracil
Step 1 of 2: 6,7-dimethyl-8-ribityllumazine synthase, gene ribH (BU459), UniProt Q9ZNM0, EC 2.5.1.78
  (2S)-2-hydroxy-3-oxobutyl phosphate + 5-amino-6-(D-ribitylamino)uracil = 6,7-dimethyl-8-(1-D-ribityl)lumazine + phosphate + 2 H2O + H(+) [RHEA:26152]
  Evidence for the pathway: by sequence model
Step 2 of 2: Riboflavin synthase, gene ribE (BU112), UniProt P57212, EC 2.5.1.9
  2 6,7-dimethyl-8-(1-D-ribityl)lumazine + H(+) = 5-amino-6-(D-ribitylamino)uracil + riboflavin [RHEA:20772]
